(GlcNAc)2 (Man)2 (P)1
KEGG glycan G12302

Properties:
* Mass: 828.7
* Composition: (GlcNAc)2 (Man)2 (P)1

Cross-references:
* CCSD
* GlyTouCan: G53394BX
* JCGGDB: JCGG-STR026178
